Methanogenesis from CO(2) in Methanococcus voltae

Class: One-carbon metabolism

Sub-pathway: 5,10-methylene-5,6,7,8-tetrahydromethanopterin from 5,10-methenyl-5,6,7,8-tetrahydromethanopterin (hydrogen route)
Step 1 of 1: 5,10-methenyltetrahydromethanopterin hydrogenase, gene hmd, UniProt Q50840, EC 1.12.98.2
  5,10-methenyl-5,6,7,8-tetrahydromethanopterin + H2 = 5,10-methylenetetrahydromethanopterin + H(+) [RHEA:20017]
